A KEGG ortholog group

Name of this ortholog: uncharacterized protein
KEGG ortholog K09736
